MAPK3 (mitogen-activated protein kinase 3)
Signalling relations curated in SPIKE. Organism: Homo sapiens.

Member of: ERK (family); ERK1/2 (family); MEK1:ERK-1 (complex)
Upstream: TUB activates (+) MAPK3 [Kong 2009, PMID 19114066]
Upstream: MAP2K1 activates (+) MAPK3 by phosphorylation [Butch 1996, PMID 8626767] [Zheng 1993, PMID 8226933] [Yung 2000, PMID 10748187]
Upstream: DAPK1 inhibits (-) MAPK3 by phosphorylation [Chen 2005, PMID 15616583]
Upstream: MAP2K2 activates (+) MAPK3 by phosphorylation [Bissonauth 2006, PMID 16887817] [Rescan 2001, PMID 11251083] [Zheng 1993, PMID 8226933]
Upstream: melatonin-MTNR1B activates (+) MAPK3 [Luchetti 2009, PMID 18930812]
Upstream: Melatonin-MTNR1A activates (+) MAPK3 [Luchetti 2009, PMID 18930812]
Upstream: MTNR1A activates (+) MAPK3 [Luchetti 2009, PMID 18930812]
Upstream: PRKCA activates (+) MAPK3 by indirect [Shatos 2009, PMID 19074803]
Upstream: PTPN5 inhibits (-) MAPK3 by dephosphorylation [Pulido 1998, PMID 9857190]
Upstream: LYN activates (+) MAPK3 by phosphorylation [Wei 2000, PMID 11131153]
Upstream: MAPK14 inhibits (-) MAPK3 by physical interaction [Zhang 2001, PMID 11238443]
Upstream: DUSP5 inhibits (-) MAPK3 by dephosphorylation [Ueda K 2003, PMID 12944906]
Downstream: MAPK3 activates (+) GABPA [Kong 2009, PMID 19114066]
Downstream: MAPK3 activates (+) RPS6KA3 by phosphorylation [Smith 1999, PMID 9915826] [Zhao 1996, PMID 8939914]
Downstream: MAPK3 activates (+) DAPK1 by phosphorylation [Chen 2005, PMID 15616583]
Downstream: MAPK3 inhibits (-) TSC2 by phosphorylation [Kwiatkowski 2005, PMID 16244323]
Downstream: MAPK3 inhibits (-) BCL2L11 by phosphorylation [Puthalakath 2007, PMID 17604722]
Downstream: MAPK3 activates (+) CEBPB by phosphorylation [Fan 2009, PMID 19443782]
Downstream: MAPK3 activates (+) RPS6KA5 by phosphorylation [Kawaguchi 2009, PMID 19251839] [Kawaguchi 2002, PMID 11891214]
Downstream: MAPK3 inhibits (-) TCF3 by phosphorylation [Nie 2003, PMID 14592976]
Downstream: MAPK3 activates (+) HIF1A by phosphorylation [Richard 1999, PMID 10551817]
Downstream: MAPK3 regulates (effect not stated) PTPN5 by phosphorylation [Pulido 1998, PMID 9857190]
Downstream: MAPK3 inhibits (-) STAT3 by phosphorylation [Chung 1997, PMID 9343414]
Downstream: MAPK3 inhibits (-) PTPN11 by phosphorylation [Peraldi 1994, PMID 8197172]
Downstream: MAPK3 activates (+) JUND by phosphorylation [Vinciguerra 2004, PMID 14676207]
Downstream: MAPK3 inhibits (-) GAB2 by phosphorylation [Arnaud 2004, PMID 15356145]
Downstream: MAPK3 activates (+) ELK1 by phosphorylation [Theis 2004, PMID 15277685]
Downstream: MAPK3 activates (+) PLCB1 by phosphorylation [Vitale 2001, PMID 11481231]
Downstream: MAPK3 activates (+) BCL2 by phosphorylation [Deng 2000, PMID 10677502]
Downstream: MAPK3 activates (+) GATA1 by phosphorylation [Yu 2005, PMID 15967790]
Downstream: MAPK3 activates (+) SHC1 by phosphorylation [Hu 2005, PMID 15930121]
Downstream: MAPK3 activates (+) RPS6KA1 by phosphorylation [Junttila 2008, PMID 18039929]
Downstream: MAPK3 activates (+) STAT3 by phosphorylation [Chen 2008, PMID 18448488] [Fung 2003, PMID 12681450]
Interacts with: PFKM (Y2H) [PMID 18624398]; PFKFB1 (Y2H) [PMID 18624398]; ERGIC2 (Y2H) [PMID 18624398]; TTYH3 (Y2H) [PMID 18624398]; MAPK14 [PMID 12697810]; LYN [PMID 11131153]; TP53 (IP) [PMID 16713569]; FCGR2B [PMID 15081531]; CSH1 (Y2H) [PMID 17145710]; STAT3 [PMID 11780390]; SPIB [PMID 8632909]; RPS6KA4 (Y2H) [PMID 9792677, 17145710]; DAPK1 (Y2H) [PMID 15616583, 17145710]; CPXM1 (Y2H) [PMID 18624398]; PTPRU [PMID 19167335]; CASP8 (IP) [PMID 17290218]; CAV1 [PMID 12388423]; C1QBP (IP) [PMID 16713569]; ELK1 (Y2H) [PMID 8586671, 17145710]; RPS6KA2 [PMID 12832467]; PTPRG [PMID 19167335]; PTPRJ [PMID 19167335, 19494114]; PTPRB [PMID 19167335]; PTPRC [PMID 19167335]; PTPRR [PMID 9857190]
Interacts with: AKR1C1 (Y2H) [PMID 18624398]; PTPN5 [PMID 9857190]; GAB1 [PMID 12008033]; GAB2 [PMID 12008033, 15356145]; MAP2K1 (IP) [PMID 19197339]